Curated chemical-gene interactions, Comparative Toxicogenomics Database
Organism: Dugesia japonica

Effects on cell and tissue processes:
- the compound results in decreased carboxylesterase activity, in Body Regions (PMID 36173421)
- the compound results in decreased carboxylic ester hydrolase activity, in Body Regions (PMID 36173421)

Compound: methylparaoxon (MeSH C008480)
